Alcaftadine H1 Antihistamine Smooth Muscle Relaxation Action Pathway (PW176597)

Organism: Homo sapiens
Category: Drug Action

Description:
Alcaftadine is a H1 histamine receptor antagonist for ophthalmic use to prevent itching associated with allergic conjunctivitis. H1-antihistamines interfere with the agonist action of histamine at the H1 receptor and are administered to attenuate inflammatory process in order to treat conditions such as allergic rhinitis, allergic conjunctivitis, and urticaria. H1-antihistamines act on H1 receptors in T-cells to inhibit the immune response, in blood vessels to constrict dilated blood vessels, and in smooth muscles of lungs and intestines to relax those muscles. H1-antihistamines interfere with the agonist action of histamine at the H1 receptor and are administered to attenuate inflammatory process in order to treat conditions such as allergic rhinitis, allergic conjunctivitis, and urticaria. H1-antihistamines act on H1 receptors in T-cells to inhibit the immune response, in blood vessels to constrict dilated blood vessels, and in smooth muscles of lungs and intestines to relax those muscles. Allergies causes blood vessel dilation which causes swelling (edema) and fluid leakage. Alcaftadine also inhibits the H1 histamine receptor on bronchiole smooth muscle myocytes. This normally activates the Gq signalling cascade which activates phospholipase C which catalyzes the production of Inositol 1,4,5-trisphosphate (IP3) and Diacylglycerol (DAG). Because of the inhibition, IP3 doesn't activate the release of calcium from the sarcoplasmic reticulum, and DAG doesn't activate the release of calcium into the cytosol of the endothelial cell. This causes a low concentration of calcium in the cytosol, and it, therefore, cannot bind to calmodulin.Calcium bound calmodulin is required for the activation of myosin light chain kinase. This prevents the phosphorylation of myosin light chain 3, causing an accumulation of myosin light chain 3. This causes muscle relaxation, opening up the bronchioles in the lungs, making breathing easier.

Proteins:
Protein kinase C alpha type (PRKCA, P17252); Myosin light chain kinase, smooth muscle (MYLK, Q15746); Histamine H1 receptor (HRH1, P35367); Voltage-dependent P/Q-type calcium channel subunit alpha-1A (CACNA1A, O00555); Voltage-dependent L-type calcium channel subunit beta-1 (CACNB1, Q02641); Voltage-dependent calcium channel subunit alpha-2/delta-2 (CACNA2D2, Q9NY47); Inositol 1,4,5-trisphosphate receptor type 1 (ITPR1, Q14643); Myosin light chain 3 (MYL3, P08590); Calmodulin-1 (CALM1, P0DP23); Phospholipase; Calmodulin; Kinase

Genes in the diagram:
GNAQ, PLCB1, PPP1CB

Compounds and other labels in the diagram:
Alcaftadine; Calcium; diacylglycerol; Histamine; Inhibition; Inositol 1,4,5-trisphosphate; Magnesium; Manganese; Phosphatidylinositol 4,5-bisphosphate; Protein

References:
PMID 29126136, PMID 17139284, PMID 17016423, PMID 26499181